HBVZ10, an AAV8 vector-based new HBV therapy candidate for cccDNA elimination
HBVZ10, an AAV8 vector-based new HBV therapy candidate for cccDNA elimination. Bai-Hua Zhang, et al. Mol Ther Methods Clin Dev. 2025 Dec 11;33(4). PMC12704295, F1

Schematic illustration of the mechanisms underlying cccDNA persistence in infected cells and sustained HBVZ10 expression in transduced cells(A) The cccDNA pool in infected cells is maintained through two major replenishment pathways: intracellular recycling (black) and extracellular de novo infection (green). (B) The intracellular recycling pathway can be blocked by nucleos(t)ide analogs such as entecavir (ETV). (C) The anti-HBs antibody expressed by HBVZ10 blocks the extracellular de novo infection pathway. Combination therapy with HBVZ10 and ETV thus inhibits both cccDNA replenishment routes. (D1) Schematic representation of the HBVZ10 construct. (D2–D4) Following intramuscular injection, HBVZ10 enters and transduces skeletal muscle cells. Multiple copies of the HBVZ10 genome within the same nucleus form concatemers, enabling long-term and stable expression of anti-HBs antibody
